Nitrogen cycle
KEGG module M01069
Type: Pathway module

## Reaction steps
1. Nitrogen => Ammonia. 16 ATP + Nitrogen + 8 Reduced ferredoxin + 8 H+ + 16 H2O <=> 16 Orthophosphate + 16 ADP + 8 Oxidized ferredoxin + 2 Ammonia + Hydrogen (R05185, EC 1.18.6.1); catalysed by nitrogenase delta subunit (anfG, K00531), nitrogenase molybdenum-iron protein alpha chain (nifD, K02586), nitrogenase iron protein NifH (nifH, K02588), nitrogenase molybdenum-iron protein beta chain (nifK, K02591). Alternatively: 12 Reduced ferredoxin + 12 H+ + Nitrogen + 40 ATP + 40 H2O <=> 12 Oxidized ferredoxin + 3 Hydrogen + 2 Ammonia + 40 ADP + 40 Orthophosphate (R12084, EC 1.18.6.2); catalysed by vanadium-dependent nitrogenase alpha chain (vnfD, K22896), vanadium-dependent nitrogenase beta chain (vnfK, K22897), vanadium nitrogenase delta subunit (vnfG, K22898), vanadium nitrogenase iron protein (vnfH, K22899).
2. Ammonia => Hydroxylamine. Ammonia + Oxygen + Ubiquinol <=> Hydroxylamine + H2O + Ubiquinone (R00148, EC 1.14.99.39); catalysed by methane/ammonia monooxygenase subunit B (pmoB-amoB, K10945), methane/ammonia monooxygenase subunit C (pmoC-amoC, K10946), ammonia monooxygenase subunit A (amoA, K28504).
3. Hydroxylamine => Nitrite. Hydroxylamine + H2O + 4 Ferricytochrome c <=> Nitrite + 4 Ferrocytochrome c + 5 H+ (R10164, EC 1.7.2.6); catalysed by hydroxylamine dehydrogenase (hao, K10535).
4. Nitrite => Nitric oxide. Nitric oxide + H2O + Ferricytochrome c <=> Nitrite + Ferrocytochrome c + H+ (R00783, EC 1.7.2.1); catalysed by nitrite reductase (NO-forming) (nirK, K00368), nitrite reductase (NO-forming) / hydroxylamine reductase (nirS, K15864). Alternatively: Nitric oxide + H2O + Oxidized azurin <=> Nitrite + Reduced azurin + H+ (R00785, EC 1.7.2.1); catalysed by nitrite reductase (NO-forming) (nirK, K00368), nitrite reductase (NO-forming) / hydroxylamine reductase (nirS, K15864).
5. Nitric oxide => Nitrous oxide. 2 Nitric oxide + 2 Ferrocytochrome c + 2 H+ <=> Nitrous oxide + 2 Ferricytochrome c + H2O (R00294, EC 1.7.2.5); catalysed by nitric oxide reductase subunit C (norC, K02305), nitric oxide reductase subunit B (norB, K04561).
6. Nitrous oxide => Nitrogen. Nitrogen + 2 Ferricytochrome c + H2O <=> Nitrous oxide + 2 Ferrocytochrome c + 2 H+ (R02804, EC 1.7.2.4); catalysed by nitrous-oxide reductase (nosZ, K00376).
7. From the product of step 4: Nitric oxide + Ammonia => Hydrazine. Nitric oxide + Ammonia + 3 Ferrocytochrome c <=> Hydrazine + H2O + 3 Ferricytochrome c (R09799, EC 1.7.2.7); catalysed by hydrazine synthase subunit (K20932), hydrazine synthase subunit (K20933), hydrazine synthase subunit (K20934).
8. Hydrazine => Nitrogen. Hydrazine + 4 Ferricytochrome c <=> Nitrogen + 4 Ferrocytochrome c (R07174, EC 1.7.2.8); catalysed by hydrazine dehydrogenase (hdh, K20935).

## Required orthologs, block by block
1. [complex of nitrogenase iron protein NifH (nifH, K02588) + nitrogenase molybdenum-iron protein alpha chain (nifD, K02586) + nitrogenase molybdenum-iron protein beta chain (nifK, K02591) + optionally nitrogenase delta subunit (anfG, K00531)] or [complex of vanadium-dependent nitrogenase alpha chain (vnfD, K22896) + vanadium-dependent nitrogenase beta chain (vnfK, K22897) + vanadium nitrogenase delta subunit (vnfG, K22898) + vanadium nitrogenase iron protein (vnfH, K22899)]
2. complex of ammonia monooxygenase subunit A (amoA, K28504) + methane/ammonia monooxygenase subunit B (pmoB-amoB, K10945) + methane/ammonia monooxygenase subunit C (pmoC-amoC, K10946)
3. hydroxylamine dehydrogenase (hao, K10535)
4. nitrite reductase (NO-forming) (nirK, K00368) or nitrite reductase (NO-forming) / hydroxylamine reductase (nirS, K15864)
5. [[complex of nitric oxide reductase subunit B (norB, K04561) + nitric oxide reductase subunit C (norC, K02305)], then nitrous-oxide reductase (nosZ, K00376)] or [[complex of hydrazine synthase subunit (K20932) + hydrazine synthase subunit (K20933) + hydrazine synthase subunit (K20934)], then hydrazine dehydrogenase (hdh, K20935)]

## Logical definition
(K02588+K02586+K02591-K00531),(K22896+K22897+K22898+K22899) K28504+K10945+K10946 K10535 (K00368,K15864) ((K04561+K02305) K00376),((K20932+K20933+K20934) K20935)

## Pathways
* Nitrogen metabolism (map00910)
* Metabolic pathways (map01100)
* Nitrogen cycle (map01310)
